Organism: Vulpes vulpes (Red fox)

Sub-pathway: (S)-lactate from pyruvate
Step 1 of 1: L-lactate dehydrogenase C chain, gene LDHC, UniProt Q29563, EC 1.1.1.27, 1.1.1.-
  (S)-lactate + NAD(+) <=> pyruvate + NADH + H(+) [RHEA:23444]
  2-oxoglutarate + NADH + H(+) => (S)-2-hydroxyglutarate + NAD(+) [RHEA:57172]
  Location: Cytoplasm. Cell projection, cilium, flagellum
  Function: Interconverts simultaneously and stereospecifically pyruvate and L-lactate with concomitant interconversion of NADH and NAD(+). Predominant lactate dehydrogenase isozyme in spermatozoa and spermatogenic cells, where it is required for glycolytic ATP production, sperm motility, capacitation and fertilization. Also acts as a regulator of chromatin during late stage of spermatogenesis by acting as a 2-oxoglutarate reductase: translocates into the nucleus and catalyzes the reduction of 2-oxoglutarate to L-2-hydroxyglutarate, thereby regulating centromere condensation and heterochromatin organization.

Pathway: pyruvate fermentation to lactate (fermentation) in Vulpes vulpes (Red fox).
